Pyridoxal 5'-phosphate salvage in Agrobacterium fabrum (strain C58 / ATCC 33970) (Agrobacterium tumefaciens (strain C58))

Class: Cofactor metabolism

Sub-pathway: pyridoxal 5'-phosphate from pyridoxamine 5'-phosphate
Step 1 of 1: Pyridoxine/pyridoxamine 5'-phosphate oxidase, gene pdxH (Atu0760), UniProt Q8UHC2, EC 1.4.3.5
  pyridoxamine 5'-phosphate + O2 + H2O = pyridoxal 5'-phosphate + H2O2 + NH4(+) [RHEA:15817]
  pyridoxine 5'-phosphate + O2 = pyridoxal 5'-phosphate + H2O2 [RHEA:15149]
  Cofactors: FMN
  Evidence for the pathway: by sequence model

Sub-pathway: pyridoxal 5'-phosphate from pyridoxine 5'-phosphate
Step 1 of 1: Pyridoxine/pyridoxamine 5'-phosphate oxidase, gene pdxH (Atu0760), UniProt Q8UHC2, EC 1.4.3.5
  pyridoxamine 5'-phosphate + O2 + H2O = pyridoxal 5'-phosphate + H2O2 + NH4(+) [RHEA:15817]
  pyridoxine 5'-phosphate + O2 = pyridoxal 5'-phosphate + H2O2 [RHEA:15149]
  Cofactors: FMN
  Function: Catalyzes the oxidation of either pyridoxine 5'-phosphate (PNP) or pyridoxamine 5'-phosphate (PMP) into pyridoxal 5'-phosphate (PLP).
  Evidence for the pathway: by sequence model
